Relations of Homo sapiens TRIM72 in PhosphoSitePlus, through Pathway Commons

TRIM72 has its phosphorylation controlled by GSK3B [PMID 22673903, 23312004, 36337049].